SynGO synapse annotation of Cdk5r1
Organism: Rattus norvegicus
Type: Gene Ontology causal activity model
Rationale: Function: Intra-axonal synthesis of p35 regulates vesicle recycling in developing neurons. Data show that presynaptic repression of cap-dependent mRNA translation enlarges synaptic vesicle recycling pool size without changing the total pool (Experiment: neuronal stimulation, FM-dye uptake and immunolabeling in neurons expressing rem4A or not, Fig 2). This effect is due in part to decreased levels of p35 (Experiment: Western blots of whole cell lysates show that rem4A expression decreased p35 levels (Fig 3A). FM-dye uptake data shows an increase in dye intensity and area in p35 knockdown axons (Fig 3 G-J)). Location: Immunolabeling for endogenous p35 shows that p35 is localized to vesicle release sites. p35 colocalized with vGlut labeled clusters along dendrites (Fig 3E), but also with vGlut clusters at nonsynaptic hot spots in axons having no nearby dendrites (Fig. 3F).. Experimental description: Hippocampi were isolated from embryonic day 18 (E18) rats.
Gene products: Cdk5r1

Annotated activities:
1. activity of Cdk5r1 [RNAi, cell fractionation, cell-based assay, confocal microscopy, immunodetection assay, qualitative western immunoblotting: PMID 24254883]
   part of: regulation of synaptic vesicle cycle (occurs in hippocampal formation) [PMID 24254883]